Pathway figure: High glucose on fibroblast activity and function
Paper: Diabetic fibrosis. Izabela Tuleta, et al. Biochim Biophys Acta Mol Basis Dis. ;1867(4):166044-166044. PMC7867637, F2
Automatic matches of the figure's words to Homo sapiens gene names (unchecked): IL1B, CCN2, SPARC
Automatic matches of the figure's words to Mus musculus gene names (unchecked): Ccn2, Sparc, Tsp1

Caption: The fibrogenic effects of hyperglycemia may involve several distinct mechanisms, including activation of neurohumoral pathways, induction and activation of growth factors (such as TGF-β and PDGFs), stimulation of pro-inflammatory cytokines (such as TNF-α and IL-1β), generation of AGEs, induction of surface integrins and secretion of matricellular proteins (such as TSP-1, SPARC and CCN2). A central pathway involved in fibroblast activation in response to high glucose involves the generation of reactive oxygen species (ROS). Moreover, high glucose may disrupt DNA repair, thus accentuating the effects of ROS on DNA damage and promoting cellular senescence, inflammatory activation and fibrosis. In response to high glucose fibroblasts proliferate, and undergo activation, secreting collagens, proteases and antiproteases involved in matrix remodeling, and matricellular proteins. Although in vitro studies have suggested that high glucose may enhance fibroblast to myofibroblast conversion, to what extent diabetic fibrosis is dependent on myofibroblasts (vs. activated fibroblasts) remains unknown.
